adenylyl-molybdopterin + molybdate + H(+) = adenylyl MoO3-molybdopterin cofactor + H2O
Rhea reaction RHEA:78687

Left side:
- adenylyl-molybdopterin [molybdopterin adenine dinucleotide(3−)]: CHEBI:62727; formula C20H23N10O12P2S2, charge -3; SMILES Nc1nc2c(c(=O)[nH]1)N[C@H]1C(S)=C([S-])[C@@H](COP(=O)([O-])OP(=O)([O-])OC[C@H]3O[C@@H](n4cnc5c(N)ncnc54)[C@H](O)[C@@H]3O)O[C@H]1N2
- molybdate: CHEBI:36264; formula MoO4, charge -2; SMILES O=[Mo](=O)([O-])[O-]
- H(+) [hydron]: CHEBI:15378; formula H, charge 1; SMILES [H+]
Right side:
- adenylyl MoO3-molybdopterin cofactor [Mo(VI)O3-molybdopterin adenosine dinucleotide(4−)]: CHEBI:231441; formula C20H22MoN10O15P2S2, charge -4; SMILES Nc1nc2c(c(=O)[nH]1)N[C@H]1C3=C(S[Mo-2](=O)(=O)(=O)S3)[C@@H](COP(=O)([O-])OP(=O)([O-])OC[C@H]3O[C@@H](n4cnc5c(N)ncnc54)[C@H](O)[C@@H]3O)O[C@H]1N2
- H2O [water]: CHEBI:15377; formula H2O, charge 0; SMILES O
Reaction SMILES (left to right): [H][C@@]12NC3=C(N=C(N)NC3=O)N[C@]1([H])O[C@H](COP(=O)([O-])OP(=O)([O-])OC[C@H]1O[C@@H](N3/C=N\C4=C3N=CN=C4N)[C@H](O)[C@@H]1O)C([S-])=C2S.O=[Mo](=O)([O-])[O-].[H+]>>[H][C@@]12NC3=C(N=C(N)NC3=O)N[C@]1([H])O[C@H](COP(=O)([O-])OP(=O)([O-])OC[C@H]1O[C@@H](N3/C=N\C4=C3N=CN=C4N)[C@H](O)[C@@H]1O)C1=C2S[Mo-2](=O)(=O)(=O)S1.[H]O[H]
Status: approved, chemically balanced.
Gene Ontology function: GO:0061599 molybdopterin molybdotransferase activity
Cross-references: EcoCyc RXN-24141; MetaCyc RXN-24141
Comment: RHEA:78687 part of RHEA:35047

Literature: PMID:34183818
